Curated chemical-gene interactions, Comparative Toxicogenomics Database
Organism: Ovis aries

Effects on cell and tissue processes:
- the compound results in decreased cellular response to hypoxia, in Pulmonary Veins, Myocytes, Smooth Muscle, Cells, Cultured (PMID 17616649)
- the compound inhibits the reaction [Oxygen deficiency inhibits the reaction [8-bromocyclic GMP inhibits the reaction [EDN1 protein results in increased vasoconstriction]]], in Pulmonary Veins (PMID 17616649)

Compound: 6-hydroxy-2,5,7,8-tetramethylchroman-2-carboxylic acid (MeSH C010643)
